# Chromosomal passenger complex, AURKC variant
Organism: Homo sapiens
Complex Portal accession: CPX-20753
Also called: ARK3-BIRC5-PESCRG3-INCENP complex; AIK3-IAP4-CDCA8-INCENP complex; AIE2-API4-CDCA8-INCENP complex; AIRK3-BIRC5-CDCA8-INCENP complex; STK13-BIRC5-CDCA8-INCENP complex
Assembly: Heterotetramer

A serine/threonine kinase complex essential for accurate chromosome segregation and early cytokinesis. It ensures proper chromosome bi-orientation on the mitotic spindle during metaphase by phosphorylating multiple kinetochore components, thereby destabilizing incorrect, monopolar attachments. The complex also regulates cytokinesis and chromatin-induced spindle assembly. Structurally, it consists of INCENP, BIRC5, CDCA8, and an Aurora kinase, primarily AURKB (see CPX-116), though AURKC (this complex) can perform similar roles in certain cellular contexts, such as during meiosis in germline cells. Disruption of any of these four components leads to structural impairment of the complex and mislocalization from its key mitotic sites, ultimately compromising faithful chromosome segregation and successful cell division.

Properties: BIRC5, CDCA8, and the N-terminal region of INCENP form a tightly interwoven helical bundle that provides structural integrity and enables centromere localization of the complex. This tripartite module is necessary and sufficient for centromere targeting, independent of the kinase. Phosphorylation of INCENP’s TSS motif stabilizes AURKC’s activation loop, promoting full kinase activation. AURKC binds the conserved IN-box in the C-terminal region of INCENP, anchoring its catalytic activity within the complex.

Gene Ontology: chromosome passenger complex (GO:0032133); microtubule cytoskeleton (GO:0015630); protein serine/threonine kinase activity (GO:0004674); positive regulation of mitotic cell cycle spindle assembly checkpoint (GO:0090267); positive regulation of mitotic cytokinesis (GO:1903490)

Components:
1. zinc(2+) (CHEBI:29105)
2. BIRC5 (Baculoviral IAP repeat-containing protein 5, UniProt O15392), 1 copy
3. CDCA8 (Borealin, UniProt Q53HL2), 1 copy
4. INCENP (Inner centromere protein, UniProt Q9NQS7), 1 copy
5. AURKC (Aurora kinase C, UniProt Q9UQB9), 1 copy

EC: 2.7.11.1
Rhea reactions: RHEA:17989, RHEA:46608
PDB structures: 6GR8, 6GR9, 9ESA, 2QFA, 2RAW, 2RAX, 6YIE
hu.MAP: huMAP3_03562.1, huMAP3_00111.1, huMAP3_04305.1, huMAP3_04346.1, huMAP3_08157.1, huMAP3_00946.1, huMAP3_09538.1, huMAP3_00910.1, huMAP3_03562
Evidence: biological system reconstruction evidence based on paralogy evidence used in manual assertion (ECO:0005546)
References: PMID 15316025, PMID 31320618, PMID 23175282